MNXR205151: reaction in the MetaNetX namespace

Reaction: 1,2-Diacylglycerol-Ld-Pe-Pool (MNXM1563668) + H2O (WATER) = Fatty-Acid-Ld-Pe-Pool (MNXM1563676) + 1-Acylglycerol-Ld-Pe-Pool (MNXM1563682)
Not balanced or not checked.
Compounds:
- 1,2-Diacylglycerol-Ld-Pe-Pool (MNXM1563668; vmhM:HC02057), C5H6O5*2, charge 0, SMILES [*]C(=O)OC[C@H](CO)OC([*])=O
- H2O (WATER; mnx:WATER), H2O, charge 0, SMILES [H]O[H]
- Fatty-Acid-Ld-Pe-Pool (MNXM1563676; vmhM:HC02067), CHO2*, charge 0, SMILES [*]C(=O)O
- 1-Acylglycerol-Ld-Pe-Pool (MNXM1563682; vmhM:HC02073), C4H7O4*, charge 0, SMILES [*]C(=O)OCC(O)CO

The same reaction in each source database:
- VMH HMR_0670: Water + 1,2-Diacylglycerol-Ld-Pe-Pool => Fatty-Acid-Ld-Pe-Pool + 1-Acylglycerol-Ld-Pe-Pool
